Organism: Homo sapiens

Ligands in cell-cell communication lists:
1. SEMA6D (Semaphorin-6D): listed by Baccin 2019 (via LIANA), CellChatDB (via LIANA), CellChatDB v2, CellTalkDB, ConnectomeDB2025, EMBRACE (via LIANA), LRdb, NicheNet v1, NicheNet v2, OmniPath ligrecextra, Ramilowski 2015, Raredon 2019, connectomeDB2020, iTALK; SEMA6 signalling; cell-cell contact; plasma membrane ligand; inferred from the human pair; literature supported; stimulation; Semaphorins; PMID 27533782, 14977921, 17145500, 22632726
2. SEMA3A (Semaphorin-3A): listed by Baccin 2019 (via LIANA), CellTalkDB, ConnectomeDB2025, EMBRACE (via LIANA), HPMR (via LIANA), LRdb, NicheNet v1, NicheNet v2, OmniPath ligrecextra, Ramilowski 2015, Raredon 2019, connectomeDB2020, iTALK; secreted ligand; inferred from the human pair; literature supported; stimulation; Semaphorins; PMID 10520994, 11239433, 25335892, 15121181
3. SEMA3F (Semaphorin-3F): listed by CellTalkDB, ConnectomeDB2025, EMBRACE (via LIANA), LRdb, NicheNet v2, OmniPath ligrecextra, Ramilowski 2015, iTALK; putative; PMID 26156437, 11239433
4. FARP2 (FERM, ARHGEF and pleckstrin domain-containing protein 2): listed by CellTalkDB, EMBRACE (via LIANA), LIANA consensus, LRdb, OmniPath ligrecextra, Ramilowski 2015, iTALK; putative; PMID 32196115
5. SEMA5A (Semaphorin-5A): listed by CellChatDB (via LIANA), CellChatDB v2, Cellinker (via LIANA), ConnectomeDB2025, LIANA consensus, NicheNet v2; SEMA5 signalling; cell-cell contact; inferred from the human pair; PMID 27533782, 25313870, 26633812
6. CCN3 (CCN family member 3): listed by CellTalkDB, EMBRACE (via LIANA), LIANA consensus, NicheNet v2, OmniPath ligrecextra; PMID 32196115
7. SEMA5B (Semaphorin-5B): listed by CellChatDB (via LIANA), CellChatDB v2, Cellinker (via LIANA), LIANA consensus, NicheNet v2; SEMA5 signalling; cell-cell contact; PMID 27533782
8. NOV: listed by LRdb, Ramilowski 2015, iTALK; putative
9. SEMA6C (Semaphorin-6C): listed by Cellinker (via LIANA), ConnectomeDB2025, NicheNet v2; inferred from the human pair; PMID 17145500, 22632726
10. SLIT2 (Slit homolog 2 protein): listed by Cellinker (via LIANA), ConnectomeDB2025, LIANA consensus; inferred from the human pair; PMID 25485759
11. L1CAM (Neural cell adhesion molecule L1): listed by HPMR (via LIANA), NicheNet v2
12. SEMA3G (Semaphorin-3G): listed by ConnectomeDB2025, NicheNet v2; PMID 32365351
13. HLA-DRA (HLA class II histocompatibility antigen, DR alpha chain): listed by NicheNet v1; predicted
14. NRP1 (Neuropilin-1): listed by NicheNet v2
15. SEMA3B (Semaphorin-3B): listed by NicheNet v2
16. SEMA3C (Semaphorin-3C): listed by NicheNet v2
17. SEMA3D (Semaphorin-3D): listed by NicheNet v2
18. SEMA4A (Semaphorin-4A): listed by NicheNet v2
19. SLIT1 (Slit homolog 1 protein): listed by ConnectomeDB2025; inferred from the human pair; PMID 25485759
20. SLIT3 (Slit homolog 3 protein): listed by ConnectomeDB2025; inferred from the human pair; PMID 25485759, 39386533

Receptor: PLXNA1
Protein name: Plexin-A1